10-(2-pyrazolylethoxy)camptothecin
Homo sapiens, Comparative Toxicogenomics Database, MeSH C534422

10-(2-pyrazolylethoxy)camptothecin results in increased activity of protein:
- CASP3, CASP8 (PMID 18708040)
